A drug

Properties:
* Formula: C21H32N6O3
* Exact mass: 416.2536
* Mol weight: 416.52

Efficacy:
* Analgesic (narcotic), Opioid receptor agonist

Targets:
* OPRM1

Pathways of the targets:
* Neuroactive ligand-receptor interaction (hsa04080)

Class:
* Neuropsychiatric agent
* DG02030  Anesthetics
* DG02027  General anesthetics
* DG02026  Opioid anesthetics
* DG01564  Opioid receptor agonist
* DG01563  mu-Opioid receptor agonist
* Analgesic
* DG01984  Opioid analgesics

Name of this drug: Alfentanil (INN)
KEGG drug D07122
Also called: Rapifen (TN)

Classification:
* Anatomical Therapeutic Chemical (ATC) classification > N NERVOUS SYSTEM > N01 ANESTHETICS > N01A ANESTHETICS, GENERAL > N01AH Opioid anesthetics > N01AH02 Alfentanil
* Drug groups > Neuropsychiatric agent > DG02030  Anesthetics > DG02027  General anesthetics > DG02026  Opioid anesthetics > DG00792  Alfentanil
* Drug groups > Neuropsychiatric agent > DG01564  Opioid receptor agonist > DG01563  mu-Opioid receptor agonist > DG00792  Alfentanil
* Drug groups > Analgesic > DG01984  Opioid analgesics > DG00792  Alfentanil
* Target-based classification of drugs > G Protein-coupled receptors > Rhodopsin family > Opioid > OPRM1
* Narcotics and psychotropics in Japan [br08308.html] > Narcotics by Cabinet Order Article 1 (163 substances)

Comment:
* synthetic opioid
* Phenylpiperidine derivative
* Same as: C08005
* ATC code: N01AH02
* Chemical structure group: DG00792

Cross-references:
* CAS: 71195-58-9
* PubChem: 51091461
* ChEBI: 2569
* LigandBox: D07122
* J-GLOBAL: J330.279B
